Cytochalasin D
Squalus acanthias, Comparative Toxicogenomics Database, MeSH D015638

Interactions in context:
- Cytochalasin D inhibits the reaction [NPPA protein results in increased secretion of Chlorides] (PMID 12444471)
- Cytochalasin D promotes the reaction [Procaine inhibits the reaction [NPPA protein results in increased secretion of Chlorides]] (PMID 12444471)
